Increased Pro-inflammatory mediators leads to Increase, Endothelial Dysfunction
Key event relationship 2777, AOP-Wiki
Upstream event: Increased Pro-inflammatory mediators
Downstream event: Increase, Endothelial Dysfunction

Taxa (evidence): human (low), mouse (moderate), rat (low)
Life stages: Adult (low), Juvenile (low)
Sex: Male (moderate), Female (low), Unspecific (low)

Part of:
- Deposition of energy leads to abnormal vascular remodeling (AOP 470)

Description:
An increase in pro-inflammatory mediators including the cytokines tumor necrosis factor-α (TNF-α), interleukin 1 beta and 6 (IL-1β, IL-6), chemokines monocyte chemoattractant protein 1 (MCP-1) and intercellular adhesion molecule 1 (ICAM-1) can lead to inflammatory response which can disrupt cellular homeostasis and if persistent can lead to eventual endothelial dysfunction (Venkatesulu et al., 2018; Korpela & Liu, 2014). Normally, an inflammatory response provides a protective effect to the endothelium but if prolonged (over months) it can exhaust this protective inflammatory effect, as a result, endothelial cells may become senescent or apoptotic, leading to endothelial dysfunction (Deanfield et al., 2007; Bonetti et al., 2003, Wang et al., 2016; Hughson et al., 2018; Ramadan et al., 2021).

Evidence collection:
The strategy for collating the evidence on radiation stressors to support the relationship is described in Kozbenko et al 2022. Briefly, a scoping review methodology was used to prioritize studies based on a population, exposure, outcome, endpoint statement.

Weight of evidence:
Overall weight of evidence: Moderate

Biological plausibility:
The biological plausibility connecting increased pro-inflammatory mediators to increased endothelial dysfunction is well-supported by literature (Bonetti et al., 2003; Deanfield et al., 2007; Hughson et al., 2018; Ramadan et al., 2021; Wang et al., 2019; Wang et al., 2016), and has been demonstrated in animal studies and human cell models (Shen et al., 2018; Chang et al., 2017; Baselet et al., 2017; Ramadan et al., 2020; Ungvari et al., 2013).
Inflammation can initially provide a protective effect to the endothelium, but chronic inflammation can exhaust this protective inflammatory effect resulting in loss of endothelial integrity and resident cells becoming senescent or apoptotic, leading to endothelial dysfunction (Deanfield et al., 2007; Bonetti et al., 2003). Senescent endothelial cells show changes in cell morphology, cell-cycle arrest, and increased senescence-associated β-galactosidase (SA-β-gal) staining. These changes lead to endothelial dysfunction, which also leads to dysregulation of vasodilation (Wang et al., 2016; Hughson et al., 2018; Ramadan et al., 2021). The inflammatory response is regulated by a balance between pro-inflammatory and anti-inflammatory mediators, and specific cytokine profiles are dependent on parameters of the stressor/exposure/insult (Wang et al., 2019). The pro-inflammatory cytokines TNF-α and IL-1 play a critical role by triggering a cytokine cascade, which initiates an inflammatory response to promote healing and restore tissue function. TNF-α is able to induce apoptotic cell death, which is implicated in endothelial dysfunction. Nuclear factor kappa B (NF-кB) is also activated, which targets multiple genes coding for vascular cell adhesion proteins (VCAM), intercellular adhesion molecule (ICAM), and IL-1, as well as prothrombotic markers (Slezak et al., 2017). NF-кB mediates a pro-survival and pro-inflammatory state. Inflammation persisting for months leads to prolonged chronic inflammation, which causes an ineffective healing process that is further worsened by a decrease in endothelium-dependent relaxation. This causes endothelial dysfunction, making vasculature more vulnerable to damage from non-laminar flow (Sylvester et al., 2018). Senescent cells also have a pro-inflammatory secretory phenotype, which further contributes to negative effects on the endothelium. Increased pro-inflammatory mediators may be due to increased expression but may also be attributed to increased permeability of the endothelium as seen after irradiation in animal models, which results in increased transmigration of inflammatory cells into the endothelium and can lead to eventual dysfunction (Hughson et al., 2018).

Empirical evidence:
The empirical evidence supporting this KER is gathered from research utilizing both in vivo and in vitro models. Many in vitro studies have examined the relationship using endothelial cell cultures. Levels of pro-inflammatory mediators such as TNF-α, IL-1β, IL-6, IL-8, MCP-1 and ICAM-1, and the effect they have on endothelial dysfunction, as characterized by endothelial cellular senescence and apoptosis, have been examined in these studies. The evidence is derived from stressors of gamma and X-ray radiation in the range of 0.05-18 Gy (Shen et al., 2018; Baselet et al., 2017; Ramadan et al., 2020; Ungvari et al., 2013; Chang et al., 2017).
Dose Concordance
There is moderate evidence to demonstrate dose concordance between an increase in pro-inflammatory mediators and endothelial dysfunction. Most studies do not show statistically significant effects across all doses; however, biological trends across multiple doses have been included to support this relationship.
Studies examining a range of doses from 0.05 Gy to 18 Gy using predominantly X-rays as the source of stressor support the relationship between increased pro-inflammatory mediators and endothelial dysfunction. An in vitro study using X-ray irradiation on human endothelial cells showed an increase in pro-inflammatory cytokines IL-6 and CCL2 at a dose as low as 0.05 Gy. Though the increase was not statistically significant, there was a biological trend showing significant increases at higher doses. All doses demonstrated a correlation to endothelial dysfunction (Baselet et al., 2017). Another study using human endothelial cells exposed to X-rays showed similar results with increases in pro-inflammatory mediators, including IL-6, VCAM-1, and IL-8, as well as SA-β-gal activity at 5 Gy (Ramadan et al., 2020).
A gamma ray study that exposed rat endothelial cells to a 6 Gy dose showed an increase in pro-inflammatory mediators IL-6, IL-1α, IL-1β, and MCP-1 associated with an increase in endothelial cell senescence (Ungvari et al., 2013). Another single dose X-ray study at 10 Gy also revealed increases in pro-inflammatory mediators with a 1.2-fold increase in IL-1α, and a 6-fold increase in IL-6 and TNF-α. This was associated with an increase in endothelial dysfunction, indicated by a 5-fold increase in apoptotic cells (Chang et al., 2017). A study using X-rays on mouse aortas found that there was a 2-fold increase in the pro-inflammatory mediators TNF-α and ICAM-1 after 18 Gy, and a 5-fold increase in endothelial apoptosis, which is a defined marker for endothelial dysfunction (Shen et al., 2018).
Time Concordance
There is limited evidence to suggest a time concordance between increased pro-inflammatory mediators and endothelial dysfunction. An in vitro study using 5 Gy of X-rays found that pro-inflammatory mediators, including IL-6, VCAM-1, TNF-α, ICAM-1, IL-1β and MCP-1, increased as soon as 1 day post-irradiation. SA-β-gal, a marker for cellular senescence, showed the first increase 7 days post-irradiation (Ramadan et al., 2020). A study using 18 Gy of X-rays examined mouse aortas after 3-84 days post-irradiation and found an increase in both pro-inflammatory mediators and endothelial dysfunction as early as 3 days post-irradiation (Shen et al., 2018).
Incidence concordance
Few studies demonstrated incidence concordance. In an in vitro study using human endothelial cells irradiated with X-rays, incidence concordance was demonstrated at both 0.5 and 2 Gy as pro-inflammatory mediators IL-6 and CCL2 were increased 2-fold or greater while SA-β-gal increased a maximum of 1.5-fold (Baselet et al., 2017). Similarly, 5 Gy of X-rays resulted in increases to multiple pro-inflammatory mediators (IL-1β, IL-6, IL-8, MCP-1, and VCAM) between 1.5- and 4-fold, while SA-β-gal activity increased 1.5-fold in human endothelial cells (Ramadan et al., 2020).
Essentiality
An increase in inflammation can trigger endothelial dysfunction. Therefore, in the absence of an increase in pro-inflammatory mediators endothelial dysfunction is not expected. Through the use of certain treatments, such as TAT-Gap19 and mesenchymal stem cells, the increase in pro-inflammatory mediators can be greatly supressed, but not fully blocked, which results in reduced but not completely prevented endothelial dysfunction such as apoptosis and cellular senescence (Venkatsulu et al., 2018; Soloviev et al., 2019; Wang et al., 2016). These treatments demonstrate the essentiality of the relationship and are described below; however, the available empirical data supporting essentiality for this KER is limited.
A study observing the effects of TAT-Gap19, a connexin43 hemichannel blocker, found the increase in pro-inflammatory mediators seen following the stressor was largely, though not fully in all mediators, prevented. This was also associated with a decrease in SA-β-gal, a marker of endothelial cell senescence and dysfunction, compared to the irradiated group (Ramadan et al., 2020). Similar results have been shown by other groups that have examined human endothelial cells incubated in mesenchymal stem cell conditioned media (MSC-CM), which is thought to exhibit therapeutic potential for microvascular injury through angiogenic cytokines. This study revealed a significant but not complete prevention of pro-inflammatory mediators IL-1α, IL-6 and TNF-α. The same pattern was seen in endothelial dysfunction, where apoptosis was significantly prevented but was still slightly above control levels (Chang et al., 2017).

Uncertainties and inconsistencies:
-
Much of the evidence for this relationship comes from in vitro studies; further work is needed to determine the certainty of the relationship at the tissue level.
-
Although studies often measure pro-inflammatory mediators at a few specific time points, chronic inflammation is what contributes to endothelial dysfunction. More human studies should examine the temporal concordance of this relationship to identify whether the inflammation is chronic.

Known modulating factors:
Modulating factor | Details | Effects on the KER | References
Drug | TAT-Gap19 (connexin 43 hemichannel blocker) | Attenuated the radiation-induced increase of many pro-inflammatory mediators and SA-β-gal activity. | (Ramadan et al., 2020)
Media | Mesenchymal stem cell conditioned media | The increase in various pro-inflammatory mediators and apoptosis was reduced. | (Chang et al., 2017)

Quantitative understanding:
The following are a few examples of quantitative understanding of the relationship. All data represented is statistically significant unless otherwise indicated.

Response-response relationship:
Dose/Incidence Concordance
Reference | Experiment Description | Result
Baselet et al., 2017 | In vitro. Telomerase immortalized human coronary artery endothelial cells (TICAE) were irradiated with X-rays in the range of 0.05-2 Gy at a dose rate of 0.50 Gy/min. | Pro-inflammatory mediators CCL2 and IL-6 show a slight but non-significant increase at 0.05 and 0.1 Gy. SA-β-gal, a marker for endothelial dysfunction, increased 1.2-fold after 0.05 Gy and 1.5-fold after 0.1 Gy. IL-6 and CCL2 increased 2-fold after 0.5 Gy, while SA-β-gal had a 1.5-fold increase. After 2 Gy IL-6 increased 3-fold, CCL2 increased 4-fold and SA-β-gal had a 1.5-fold increase.
Shen et al., 2018 | In vivo. Male mice were irradiated with 18 Gy of X-rays. Endpoints were assessed in the aorta. | TNF-α and ICAM-1 increased 2-fold following irradiation. Apoptosis, a marker of endothelial dysfunction, increased 5-fold.
Chang et al., 2017 | In vitro. Human endothelial cells were irradiated with 10 Gy of X-rays at a dose rate of 1.5 Gy/min. | IL-8 increased 4-fold following irradiation. IL-1α, IL-6, and TNF-α were also increased but significance was not indicated. Apoptosis increased 5-fold.
Ungvari et al., 2013 | In vitro. Primary rat endothelial cells were irradiated with 6 Gy of 137Cs gamma rays. | IL-6 secretion increased 1.8-fold, IL-1α increased 1.6-fold, MCP-1 increased 1.4-fold, and IL-1β increased 1.6-fold. SA-β-gal positive cells increased from 0% at control to ~30%.
Ramadan et al., 2020 | In vitro. Human endothelial cells were irradiated with either 0.1 or 5 Gy of X-rays at a dose rate of 0.5 Gy/min. | At 5 Gy, MCP-1 increased 4-fold, IL-1β increased 1.5-fold, IL-8 and VCAM-1 increased 2-fold, and IL-6 increased 3-fold. SA-β-gal activity increased by 1.5-fold.

Time scale:
Time Concordance
Reference | Experiment Description | Result
Shen et al., 2018 | In vivo. Male mice were irradiated with 18 Gy of X-rays. Endpoints were assessed in the aorta. | 3 days post irradiation ICAM-1 increased by 1.25-fold and apoptosis increased 3-fold. After 7 days ICAM-1 and TNF-α both reached a peak with a 2-fold increase while apoptosis also reached a peak with a 5-fold increase. Both pro-inflammatory and endothelial dysfunction markers showed a linear decrease from day 14 to 84 post-irradiation.
Ramadan et al., 2020 | In vitro. Human endothelial cells were irradiated with 5 Gy of X-rays at a dose rate of 0.5 Gy/min. | Pro-inflammatory mediators were significantly increased as soon as 24 hours post-irradiation. After 7 days MCP-1 increased 4-fold, IL-1β increased 1.5-fold, IL-8 and VCAM-1 increased 2-fold, and IL-6 increased 3-fold. SA-β-gal activity increased by 1.5-fold.

Feedback loops:
Pro-inflammatory mediators can induce endothelial cell senescence and subsequent endothelial dysfunction. Senescent endothelial cells can secrete many pro-inflammatory cytokines and chemokines, contributing to further senescence of other endothelial cells and further endothelial dysfunction (Hughson et al., 2018; Wang et al., 2016).

Taxonomic applicability:
The majority of the evidence is derived from in vitro studies and a single in vivo study in male pre-adolescent mice.

References:
Baselet, B. et al. (2017), “Functional Gene Analysis Reveals Cell Cycle Changes and Inflammation in Endothelial Cells Irradiated with a Single X-ray Dose”, Frontiers in pharmacology, Vol. 8, Frontiers Media SA, Lausanne, https://doi.org/10.3389/fphar.2017.00213.
Bonetti, P. O., L. O. Lerman and A. Lerman (2003), “Endothelial dysfunction: a marker of atherosclerotic risk”, Arteriosclerosis, thrombosis, and vascular biology, Vol. 23/2, Lippincott Williams & Wilkins, Philadelphia, https://doi.org/10.1161/01.atv.0000051384.43104.fc.
Chang, P. Y. et al. (2017), “MSC-derived cytokines repair radiation-induced intra-villi microvascular injury”, Oncotarget, Vol. 8/50, Impact Journals, Buffalo, https://doi.org/10.18632/oncotarget.21236.
Deanfield, J. E., J. P. Halcox and T. J. Rabelink. (2007), “Endothelial Function and Dysfunction”, Circulation, Vol. 115/10, Lippincott Williams & Wilkins, Philadelphia, https://doi.org/10.1161/CIRCULATIONAHA.106.652859.
Hughson, R. L., A. Helm and M. Durante. (2018), “Heart in space: Effect of the extraterrestrial environment on the cardiovascular system”, Nature Reviews Cardiology, Vol. 15/3, Nature Portfolio, London, https://doi.org/10.1038/nrcardio.2017.157.
Ramadan, R. et al. (2021), “The role of connexin proteins and their channels in radiation-induced atherosclerosis”, Cellular and molecular life sciences: CMLS, Vol. 78/7, Springer, New York, https://doi.org/10.1007/s00018-020-03716-3.
Ramadan, R. et al. (2020), “Connexin43 Hemichannel Targeting With TAT-Gap19 Alleviates Radiation-Induced Endothelial Cell Damage”, Frontiers in pharmacology, Vol. 11, Frontiers Media SA, Lausanne, https://doi.org/10.3389/fphar.2020.00212.
Shen, Y. et al. (2018), “Transplantation of Bone Marrow Mesenchymal Stem Cells Prevents Radiation-Induced Artery Injury by Suppressing Oxidative Stress and Inflammation”, Oxidative medicine and cellular longevity, Vol. 2018, Hindawi, London, https://doi.org/10.1155/2018/5942916.
Slezak, J. et al. (2017), “Potential markers and metabolic processes involved in the mechanism of radiation-induced heart injury”, Canadian journal of physiology and pharmacology, Vol. 95/10, Canadian Science Publishing, Ottawa, https://doi.org/10.1139/cjpp-2017-0121.
Sylvester, C. B. et al. (2018), “Radiation-Induced Cardiovascular Disease: Mechanisms and Importance of Linear Energy Transfer”, Frontiers in Cardiovascular Medicine, Vol. 5, Frontiers Media SA, Lausanne, https://doi.org/10.3389/fcvm.2018.00005.
Soloviev, A. I. and I.V. Kizub (2019), “Mechanisms of vascular dysfunction evoked by ionizing radiation and possible targets for its pharmacological correction”, Biochemical pharmacology, Vol. 159, Elsevier, Amsterdam, https://doi.org/10.1016/j.bcp.2018.11.019.
Ungvari, Z. et al. (2013), “Ionizing Radiation Promotes the Acquisition of a Senescence-Associated Secretory Phenotype and Impairs Angiogenic Capacity in Cerebromicrovascular Endothelial Cells: Role of Increased DNA Damage and Decreased DNA Repair Capacity in Microvascular Radiosensitivity”, The Journals of Gerontology Series A: Biological Sciences and Medical Sciences, Vol. 68/12, Oxford University Press, Oxford, https://doi.org/10.1093/gerona/glt057.
Venkatesulu, B. P. et al. (2018), “Radiation-Induced Endothelial Vascular Injury: A Review of Possible Mechanisms”, JACC: Basic to translational science, Vol. 3/4, Elsevier, Amsterdam, https://doi.org/10.1016/j.jacbts.2018.01.014.
Wang, H. et al. (2019), “Radiation-induced heart disease: a review of classification, mechanism and prevention”, International Journal of Biological Sciences, Vol. 15/10, Ivyspring International Publisher, Sydney, https://doi.org/10.7150/ijbs.35460.
Wang, Y., M. Boerma and D. Zhou (2016), “Ionizing Radiation-Induced Endothelial Cell Senescence and Cardiovascular Diseases”, Radiation research, Vol. 186/2, Radiation Research Society, Bozeman, https://doi.org/10.1667/RR14445.1.